Curated chemical-gene interactions, Comparative Toxicogenomics Database
Organism: Homo sapiens

The compound results in increased activity of protein:
- TP53 (PMID 12082016)

Compound: dabequin (MeSH C015773)
